OAT: innate immunity interactions
Curated in InnateDB. Organism: Homo sapiens.

- ADRB2 interacts with OAT (physical association). coimmunoprecipitation, epithelial cell, embryonic kidney cell line, PMID 23798571; affinity chromatography technology, PMID 23798571
- CDK2 interacts with OAT (physical association). coimmunoprecipitation, embryonic stem cell line, PMID 21319273; affinity chromatography technology, PMID 21319273